# tetracenomycin-F1 monooxygenase
EC 1.13.12.21
Class: Oxidoreductases > Acting on single donors with incorporation of molecular oxygen (oxygenases) > With incorporation of one atom of oxygen (internal monooxygenases or internal mixed-function oxidases)
Systematic name: tetracenomycin-F1:oxygen C5-monooxygenase
Also called: tcmH (gene name)

Reaction
* tetracenomycin F1 + O2 = tetracenomycin D3 + H2O

Reactions in KEGG
* Tetracenomycin F1 + Oxygen <=> Tetracenomycin D3 + H2O (R06700)

Substrates
* tetracenomycin F1; O2

Products
* tetracenomycin D3; H2O

Pathways
* Biosynthesis of type II polyketide products (map01057)
* Metabolic pathways (map01100)
* Biosynthesis of secondary metabolites (map01110)

Comment
* The enzyme is involved in biosynthesis of the anthracycline antibiotic tetracenomycin C by the bacterium Streptomyces glaucescens.

Orthologs
* tetracenomycin F1 monooxygenase (tcmH, K15969)

History
* EC 1.13.12.21 created 2013

References
* Shen B and Hutchinson CR. Tetracenomycin F1 monooxygenase: oxidation of a naphthacenone to a naphthacenequinone in the biosynthesis of tetracenomycin C in Streptomyces glaucescens. Biochemistry 32:6656-63 (1993) PMID:8329392
